Pathway figure: miR-613 suppresses renal cell carcinoma proliferation, invasion and migration by regulating the AXL/AKT pathway
Paper: miR-613 suppresses renal cell carcinoma proliferation, invasion and migration by regulating the AXL/AKT pathway. Wanli Duan, et al. Exp Biol Med (Maywood). 2023 Feb;248(4):281-292. PMC10159521, F9
Automatic matches of the figure's words to Homo sapiens gene names (unchecked): MIR613, GAS6, AXL

Caption: The miR-613/AXL/PI3K/AKT regulation axis in RCC progression is depicted schematically. AXL overexpression was found to activate the PI3K/AKT signaling pathway, promoting RCC progression. Furthermore, miR-613 can bind to the AXL 3’-UTR and inhibit AXL expression, preventing AXL-mediated PI3K/AKT signaling activation.
